A KEGG ortholog group

Pathways
- beta-Lactam resistance (map01501)

Functional classification
- KEGG Orthology (KO) > Brite Hierarchies > Protein families: signaling and cellular processes > Antimicrobial resistance genes
- Enzymes > 3. Hydrolases > 3.5  Acting on carbon-nitrogen bonds, other than peptide bonds > 3.5.2  In cyclic amides > 3.5.2.6  beta-lactamase
- Antimicrobial resistance genes > Gene variants > beta-Lactamase genes > Class A [MT]
- Antimicrobial resistance: KEGG signatures [br01600.html] > Signature KOs for antimicrobial resistance

This ortholog is beta-lactamase class A PER.
KEGG ortholog K18797
Symbol: blaPER
EC: 3.5.2.6

Cross-references
- COG: COG2367
- GO: 0008800

References
- Nordmann P and Naas T. Sequence analysis of PER-1 extended-spectrum beta-lactamase from Pseudomonas aeruginosa and comparison with class A beta-lactamases. Antimicrob Agents Chemother 38:104-14 (1994) PMID:8141562
